Pathway figure: Schematic presentation shows the Adiponectin signaling pathway in neuron under normal (left) and disease (right) conditions
Paper: Chronic adiponectin deficiency leads to Alzheimer’s disease-like cognitive impairments and pathologies through AMPK inactivation and cerebral insulin resistance in aged mice. Roy Chun-Laam Ng, et al. Mol Neurodegener. 2016;11:71. PMC5123368, F7
Candidate Homo sapiens genes, from OCR of the figure and alias matching: IRS1, APP, IL1B

Caption: Schematic presentation shows the Adiponectin signaling pathway in neuron under normal (left) and disease (right) conditions. We proposed that APN deficiency leads to decreased AMPK activation in neurons and increased IRS-1 phosphorylation at serine616 which inhibits the formation of pIRS-1Tyr. Cerebral insulin resistance is progressively developed and thereby causing the reduced level of pAktS473. The GSK3α/β become activated and may promote formation of Aβ oligomers and Tau phosphorylation. The accumulation of extracellular Aβ oligomers may induce M1 microglial reactivation and secretion of proinflammatory cytokines that associated with neuronal apoptosis and synaptic loss, and subsequently cognitive decline in aged APN-KO mice
